Valine, Leucine, and Isoleucine Metabolism in Escherichia coli SE11
Subsystem of iECSE_1348, a genome-scale metabolic model of Escherichia coli SE11. It holds 16 reactions and 15 genes.

reaction | equation | compartment | EC | gene rule | PMID
Dihydroxy-acid dehydratase (2,3-dihydroxy-3-methylbutanoate) | (R)-2,3-Dihydroxy-3-methylbutanoate => 3-Methyl-2-oxobutanoate + H2O | cytosol | 4.2.1.9 | ECSE_4054 | -
2-isopropylmalate synthase | 3-Methyl-2-oxobutanoate + Acetyl-CoA + H2O => 3-Carboxy-3-hydroxy-4-methylpentanoate + Coenzyme A + H+ | cytosol | 2.3.3.13 | ECSE_0074 | -
2-isopropylmalate hydratase | 2-Isopropylmaleate + H2O <=> 3-Carboxy-3-hydroxy-4-methylpentanoate | cytosol | 4.2.1.33 | ECSE_0071 and ECSE_0072 | -
Valine transaminase | 2-Oxoglutarate + L-Valine <=> 3-Methyl-2-oxobutanoate + L-Glutamate | cytosol | 2.6.1.42, 2.6.1.6 | ECSE_4053 | -
Valine-pyruvate aminotransferase | 3-Methyl-2-oxobutanoate + L-Alanine <=> Pyruvate + L-Valine | cytosol | 2.6.1.66 | ECSE_3848 | -
2-aceto-2-hydroxybutanoate synthase | 2-Oxobutanoate + H+ + Pyruvate => (S)-2-Aceto-2-hydroxybutanoate + CO2 | cytosol | 2.2.1.6 | (ECSE_3954 and ECSE_3955) or (ECSE_0079 and ECSE_0080) | -
Ketol-acid reductoisomerase (2-Acetolactate) | (S)-2-Aceto-2-hydroxybutanoate + H+ + Nicotinamide adenine dinucleotide phosphate - reduced <=> (R)-2,3-Dihydroxy-3-methylpentanoate + Nicotinamide adenine dinucleotide phosphate | cytosol | 1.1.1.86 | ECSE_4057 | -
Dihydroxy-acid dehydratase (2,3-dihydroxy-3-methylpentanoate) | (R)-2,3-Dihydroxy-3-methylpentanoate => (S)-3-Methyl-2-oxopentanoate + H2O | cytosol | 4.2.1.9 | ECSE_4054 | -
Isoleucine transaminase | 2-Oxoglutarate + L-Isoleucine <=> (S)-3-Methyl-2-oxopentanoate + L-Glutamate | cytosol | 2.6.1.42 | ECSE_4053 | -
Leucine transaminase (irreversible) | 4-Methyl-2-oxopentanoate + L-Glutamate => 2-Oxoglutarate + L-Leucine | cytosol | 2.6.1.42, 2.6.1.6, 2.6.1.67 | ECSE_4053 or ECSE_4347 | -
Acetolactate synthase | H+ + 2 Pyruvate => (S)-2-Acetolactate + CO2 | cytosol | 2.2.1.6 | (ECSE_3954 and ECSE_3955) or (ECSE_0079 and ECSE_0080) | -
Ketol-acid reductoisomerase (2,3-dihydroxy-3-methylbutanoate) | (R)-2,3-Dihydroxy-3-methylbutanoate + Nicotinamide adenine dinucleotide phosphate <=> (S)-2-Acetolactate + H+ + Nicotinamide adenine dinucleotide phosphate - reduced | cytosol | 1.1.1.86, 1.1.1.383 | ECSE_4057 | -
3-isopropylmalate dehydrogenase | 3-Carboxy-2-hydroxy-4-methylpentanoate + Nicotinamide adenine dinucleotide => 3-Carboxy-4-methyl-2-oxopentanoate + H+ + Nicotinamide adenine dinucleotide - reduced | cytosol | 1.1.1.85 | ECSE_0073 | -
2-Oxo-4-methyl-3-carboxypentanoate decarboxylation | 3-Carboxy-4-methyl-2-oxopentanoate + H+ => 4-Methyl-2-oxopentanoate + CO2 | cytosol | 1.1.1.85 | none (spontaneous) | -
3-isopropylmalate dehydratase | 3-Carboxy-2-hydroxy-4-methylpentanoate <=> 2-Isopropylmaleate + H2O | cytosol | 4.2.1.33 | ECSE_0071 and ECSE_0072 | -
L-threonine deaminase | L-Threonine => 2-Oxobutanoate + Ammonium | cytosol | 4.3.1.19 | ECSE_3401 or ECSE_4055 | -